# ROCK1 (Rho associated coiled-coil containing protein kinase 1)

Organism: Homo sapiens
Source: PhosphoSitePlus regulatory sites

Modified sites with a known effect (7):
- T455 phosphorylation: EMEQKCRtSNIKLDK | process: signaling pathway regulation | note: induces RhoA/ROCK1/MYPT1 signaling | PMID 34530870
- S456 phosphorylation: MEQKCRTsNIKLDKI | process: signaling pathway regulation | note: induces RhoA/ROCK1/MYPT1 signaling | PMID 34530870
- T1024 phosphorylation: IDRKKANtQDLRKKE | function: intracellular localization | process: cytoskeletal reorganization | note: inhibits apical constriction | PMID 21685893
- S1333 phosphorylation: RASPRTLsTRSTANQ | function: intracellular localization; enzymatic activity, induced | process: cytoskeletal reorganization | note: inhibits apical constriction | PMID 21685893; 24168723
- T1334 phosphorylation: ASPRTLStRSTANQS | function: intracellular localization | process: cytoskeletal reorganization | note: inhibits apical constriction | PMID 21685893
- T1337 phosphorylation: RTLSTRStANQSFRK | function: intracellular localization | process: cytoskeletal reorganization | note: inhibits apical constriction | PMID 21685893
- S1341 phosphorylation: TRSTANQsFRKVVKN | function: intracellular localization; enzymatic activity, induced | process: cytoskeletal reorganization | note: inhibits apical constriction | PMID 21685893; 38150364

Protein type: EC 2.7.11.1; KINASE; Kinase, protein; Protein kinase, AGC; Protein kinase, Ser/Thr (non-receptor)
UniProt: Q13464
